# V-type H+-transporting ATPase subunit E
KEGG ortholog K02150
Symbol: ATPeV1E, ATP6E

[Pathways]
  Oxidative phosphorylation (map00190)
  Metabolic pathways (map01100)
  Lysosome (map04142)
  Phagosome (map04145)
  mTOR signaling pathway (map04150)
  Synaptic vesicle cycle (map04721)
  Collecting duct acid secretion (map04966)
  Vibrio cholerae infection (map05110)
  Epithelial cell signaling in Helicobacter pylori infection (map05120)
  Human papillomavirus infection (map05165)
  Rheumatoid arthritis (map05323)

[Modules]
  V-type ATPase, eukaryotes (M00160)

[Diseases]
  Cutis laxa (H00557)

[Genes in model organisms]
  Homo sapiens (human): ATP6V1E1, ATP6V1E2
  Mus musculus (house mouse): Atp6v1e1, Atp6v1e2
  Drosophila melanogaster (fruit fly): Vha26
  Caenorhabditis elegans (nematode): vha-8
  Saccharomyces cerevisiae (budding yeast): VMA4
  Arabidopsis thaliana (thale cress): VHA-E3, VHA-E2, TUF
  Rattus norvegicus (rat): Atp6v1e1, Atp6v1e2
  Danio rerio (zebrafish): atp6v1e1a, atp6v1e1b
  Schizosaccharomyces pombe (fission yeast): vma4
  Oryza sativa japonica (Japanese rice): 4326699, 4327166, 4339122

[Cross-references]
  COG: COG1390
  TC: 3.A.2.2

[References]
  Sun-Wada GH et al. A proton pump ATPase with testis-specific E1-subunit isoform required for acrosome acidification. J Biol Chem 277:18098-105 (2002) doi:10.1074/jbc.M111567200
  van Hille B et al. Cloning and tissue distribution of subunits C, D, and E of the human vacuolar H(+)-ATPase. Biochem Biophys Res Commun 197:15-21 (1993) PMID:8250920
  Imai-Senga Y et al. A human gene, ATP6E1, encoding a testis-specific isoform of H(+)-ATPase subunit E. Gene 289:7-12 (2002) doi:10.1016/S0378-1119(02)00542-5
